Organism: Legionella pneumophila (strain Lens)

Sub-pathway: L-glutamate and succinate from L-arginine
Step 2 of 5: N-succinylarginine dihydrolase, gene astB (lpl1667), UniProt Q5WVZ3, EC 3.5.3.23
  N(2)-succinyl-L-arginine + 2 H2O + 2 H(+) = N(2)-succinyl-L-ornithine + 2 NH4(+) + CO2 [RHEA:19533]
  Evidence for the pathway: by sequence model
Step 4 of 5: N-succinylglutamate 5-semialdehyde dehydrogenase, gene astD (lpl1666), UniProt Q5WVZ4, EC 1.2.1.71
  N-succinyl-L-glutamate 5-semialdehyde + NAD(+) + H2O = N-succinyl-L-glutamate + NADH + 2 H(+) [RHEA:10812]
  Function: Catalyzes the NAD-dependent reduction of succinylglutamate semialdehyde into succinylglutamate.
  Evidence for the pathway: by sequence model

Pathway: L-arginine degradation via AST pathway (amino-acid degradation) in Legionella pneumophila (strain Lens).
